A KEGG ortholog group

[Pathways]
  Virion - Bacteriophages T4 and T7 (map03259)

[Functional classification]
  KEGG Orthology (KO) > Brite Hierarchies > Viral protein families > Viral proteins
  Viral proteins > dsDNA viruses (phages) > Escherichia phage

The ortholog described above: Autographiviridae tail fiber protein
KEGG ortholog K26946
Symbol: gp17

[References]
  Dunn JJ and Studier FW. Complete nucleotide sequence of bacteriophage T7 DNA and the locations of T7 genetic elements. J Mol Biol 166:477-535 (1983) PMID:6864790
  Cuervo A et al. Structural characterization of the bacteriophage T7 tail machinery. J Biol Chem 288:26290-26299 (2013) PMID:23884409
